RAP1B (RAP1B, member of RAS oncogene family)
Signalling relations curated in SPIKE. Organism: Homo sapiens.

Member of: RAP1A/B (family)
Interacts with: RASSF5 (IP) [PMID 16713569]; SMURF2 [PMID 17318188]; PAK2 (Y2H) [PMID 17145710]; UBC (IP) [PMID 17318188]; MCC (Y2H) [PMID 17145710]; RGL2 (IP) [PMID 16189514]; RAP1GAP [PMID 18309292]; MAP3K14 (Y2H) [PMID 14743216, 17145710]; RAPGEF3 (IP) [PMID 18692051]